Galectin pathways to tissue repair involving EMT
Galectins in epithelial-mesenchymal transition: roles and mechanisms contributing to tissue repair, fibrosis and cancer metastasis. Elisa Perez-Moreno, et al. Biol Res. 2024;57(NA). PMC10993482, F3

Galectin pathways to tissue repair involving EMT. (a) Gal-2 and Gal-4 promote wound healing very likely involving glycan-mediated cell surface interactions and TGF-β-mediated signaling, as their effects are blocked by lactose and antibodies against TGF-β; (b) Gal-3 activates the α3β1 integrin/FAK/Rac1 pathway in a carbohydrate-dependent manner to promote re-epithelialization; (c) Gal-3 promotes the formation of β4-integrin/laminin332/EGFR clusters leading to ERK signaling activation, enhancing cell migration in a carbohydrate dependent manner. It also links EGFR to ALIX function that may be involved in EGFR pathway to endocytic recycling; (d) Extracellular Gal-3 binds to CD147 promoting detachment of retinal pigment epithelial cells from the epithelia in a carbohydrate-dependent manner through an unknown signaling pathway; (e) Matrix metalloproteinase MMP-7 can control Gal-3 function through degradation, as shown in wound closure experiments with colon cancer epithelial cells; (f) Gal-7 interacts with E-cadherin stabilizing its location on the plasma membrane and favoring collective cell migration in a carbohydrate-independent manner, as shown by the lack of lactose blocking effect

Automatic matches of the figure's words to Homo sapiens gene names (unchecked): LGALS4, LGALS3, PTK2, PDCD6IP, CDH1, FZR1, LGALS7B, MMP7, EGFR, BSG, AKT1, RAC1, RAC2, RAC3, RHOG, EPHB2, MAPK1, MAPK3
